Category: Stomatin/Podocin/Band 7/Nephrosis.2/SPFH (Stomatin)
Organism: Homo sapiens
Source: TCDB, family

Members (5):
1. FLOT1, NPHS2, PHB1, STOM, STOML3